Glycolysis and Gluconeogenesis
Organism: Homo sapiens
SIGNOR pathway: SIGNOR-Glycolysis

Causal relations, from stimulus to outcome:
1. α-D-glucose (small molecule) [extracellular] up-regulates the quantity of alpha-D-glucose 6-phosphate(2-) (small molecule) as its precursor.
  Evidence (PMID 16051738; Homo sapiens): Hexokinase catalyzes the phosphorylation of glucose to G6P, using ATP as a phosphoryl donor.
2. SLC25A1 (Tricarboxylate transport protein, mitochondrial) [receptor] up-regulates the quantity of citrate(3-) (small molecule) by relocalization.
  Evidence (PMID 29651165; Homo sapiens): SLC25A1, a mitochondrial carrier that promotes the flux of citrate/isocitrate across the mitochondria, in exchange for the entry of cytosolic malate
3. GAPDHS (Glyceraldehyde-3-phosphate dehydrogenase, testis-specific) up-regulates the quantity of 3-phosphonato-D-glyceroyl phosphate(4-) (small molecule) by chemical modification.
  Evidence (PMID 11724794; Homo sapiens): GAPDH is commonly known as a key enzyme in glycolysis (GAPDH catalyzes the NAD-mediated oxidative phosphorylation of glyceraldehyde 3-phosphate to 1,3-diphosphoglycerate), a number of intriguing intracellular roles have been reported including modulation of the cytoskeleton, kinase activity, and the promotion of vesicle fusion
4. GAPDH (Glyceraldehyde-3-phosphate dehydrogenase) up-regulates the quantity of 3-phosphonato-D-glyceroyl phosphate(4-) (small molecule) by chemical modification.
  Evidence (PMID 11724794; Homo sapiens): GAPDH is commonly known as a key enzyme in glycolysis (GAPDH catalyzes the NAD-mediated oxidative phosphorylation of glyceraldehyde 3-phosphate to 1,3-diphosphoglycerate), a number of intriguing intracellular roles have been reported including modulation of the cytoskeleton, kinase activity, and the promotion of vesicle fusion
5. GPI (Glucose-6-phosphate isomerase) up-regulates the quantity of β-D-fructose 6-phosphate (small molecule) by chemical modification.
  Evidence (PMID 16051738; Homo sapiens): Glucose 6-phosphate isomerase (GPI) catalyzes the interconversion of G6P into fructose-6-phosphate (F6P) in the second step of the Embden-Meyerhof pathway (Figure 1). As a result of this reversible reaction, products of the hexose-monophosphate shunt can be recycled to G6P.
6. FBP1 (Fructose-1,6-bisphosphatase 1) up-regulates the quantity of β-D-fructose 6-phosphate (small molecule) by chemical modification.
  Evidence (PMID 30616754; Homo sapiens): FBPase converts fructose-1,6-bisphosphate (F-1,6-BP) to fructose-6-phosphate (F-6-P) and inorganic phosphate in the second rate-limiting reaction of gluconeogenesis. FBP1 is ubiquitously present in tissues and is the key gluconeogenic enzyme in the liver and kidney, while FBP2 is restricted to the muscle
7. PC (Pyruvate carboxylase, mitochondrial) up-regulates the quantity of oxaloacetate(2-) (small molecule) by chemical modification.
  Evidence (PMID 24363178; Homo sapiens): As an alternative to decarboxylation by PDH, the second major fate of mitochondrial pyruvate is the irreversible, ATP-dependent carboxylation of pyruvate to oxaloacetate by pyruvate carboxylase (PC). Oxaloacetate is a critical intermediate in metabolism, linking carbohydrate, lipid, amino acid, and nucleotide metabolism (Fig. 2)
8. PCK1 (Phosphoenolpyruvate carboxykinase, cytosolic [GTP]) up-regulates the quantity of phosphonatoenolpyruvate (small molecule) by chemical modification.
  Evidence (PMID 30193097; Homo sapiens): PCK1 regulates an essential rate-limiting step by catalyzing the reversible conversion of oxaloacetate (OAA) into phosphoenolpyruvate (PEP).
9. TPI1 (Triosephosphate isomerase) up-regulates the quantity of D-glyceraldehyde 3-phosphate(2-) (small molecule) by chemical modification.
  Evidence (PMID 16051738; Homo sapiens): Triosephosphate isomerase (TPI) is the glycolytic enzyme with the highest activity in vitro. TPI catalyzes the interconversion of glyceraldehyde-3-phosphate and DHAP (Figure 1). It consists of a dimer with 2 identical subunits of 248 amino acids (27 kDa).
10. PCK2 (Phosphoenolpyruvate carboxykinase [GTP], mitochondrial) up-regulates the quantity of phosphonatoenolpyruvate (small molecule) by chemical modification.
  Evidence (PMID 24632615; Homo sapiens): Phosphoenolpyruvate carboxykinase (PEPCK, EC 4.1.1.32) is a key enzyme of gluconeogenesis. Two isoforms exist, a cytoplasmic form (PCK1, PEPCK-C) and a mitochondrial isoform (PCK2, PEPCK-M). PEPCK activity is present at significant levels in the liver, but also in the kidney and in brown and white adipose tissue. PEPCK, which converts oxaloacetate (OAA) to PEP, has an important role in glucose formation, but also for the generation of glycerol and serine.
11. CRTC2 (CREB-regulated transcription coactivator 2) up-regulates the quantity of G6P (protein family) by transcriptional regulation.
  Evidence (PMID 26652733; Homo sapiens; inferred from family member): Further, CRTC2 is required for the glucocorticoid-associated cooperative mRNA expression of the glucose-6-phosphatase, a rate-limiting enzyme for hepatic gluconeogenesis, by facilitating the attraction of GR and itself to its promoter region already occupied by CREB
12. AMPK (complex: PRKAB2, PRKAG1, PRKAA2, PRKAA1, PRKAG3, PRKAG2, PRKAB1) up-regulates PFKFB3 by phosphorylation at Ser461 (NPLMRRNsVTPLASP).
  Evidence (PMID 12065600; Homo sapiens, monocyte, kidney): Ipfk-2 was phosphorylated on the homologous serine (ser-461) and activated by ampk in vitro.
13. AKT (protein family: AKT1, AKT2, AKT3) up-regulates PFKFB3 by phosphorylation at Ser461 (NPLMRRNsVTPLASP).
  Evidence (PMID 15896703; Homo sapiens): We also found that AMP activated protein kinase and protein kinases A, B, and C catalyzed the phosphorylation of Ser-460 of HBP1, and that in addition both isoforms are phosphorylated at a second, as yet undetermined site by protein kinase C. However, none of the phosphorylations had any effect on the intrinsic kinetic characteristics of either enzymatic activity, and neither did point mutation (mimicking phosphorylation), deletion, and alternative-splice modification of the HBP1 carboxy-terminal region. Instead, these phosphorylations and mutations decreased the sensitivity of the 6PF2K to a potent allosteric inhibitor, phosphoenolpyruvate, which appears to be the major regulatory mechanism.
14. Enolase (protein family: ENO1, ENO2, ENO3) up-regulates the quantity of phosphonatoenolpyruvate (small molecule) by chemical modification.
  Evidence (PMID 29767008; Homo sapiens): Alpha-enolase (ENO1), also known as 2-phospho-D-glycerate hydrolase, is a metalloenzyme that catalyzes the conversion of 2-phosphoglyceric acid to phosphoenolpyruvic acid in the glycolytic pathway. Subsequent studies have shown that three types of enolase isoenzymes exist in mammals: α-enolase (ENO1) is present in almost all mature tissues; β-enolase (ENO3) exists primarily in muscle tissues; and γ-enolase (ENO2) occurs mainly in nervous and neuroendocrine tissues. All enolases are composed of two identical subunits.
15. Aldolase (protein family: ALDOA, ALDOB, ALDOC) up-regulates the quantity of D-glyceraldehyde 3-phosphate(2-) (small molecule) by chemical modification.
  Evidence (PMID 16051738; Homo sapiens): Aldolase catalyzes the reversible conversion of FBP to glyceraldehyde-3-phosphate and dihydroxyacetone phosphate (DHAP; Figure 1). Aldolase is a tetramer of identical subunits of 40 kDa each, and 3 distinct isoenzymes have been identified: aldolase A, B, and C.
16. Aldolase (protein family) up-regulates the quantity of glycerone phosphate(2-) (small molecule) by chemical modification.
  Evidence (PMID 16051738; Homo sapiens): Aldolase catalyzes the reversible conversion of FBP to glyceraldehyde-3-phosphate and dihydroxyacetone phosphate (DHAP; Figure 1). Aldolase is a tetramer of identical subunits of 40 kDa each, and 3 distinct isoenzymes have been identified: aldolase A, B, and C.
17. PKG (protein family: PGK1, PGK2) up-regulates the quantity of 3-phosphonato-D-glycerate(3-) (small molecule) by chemical modification.
  Evidence (PMID 16051738; Homo sapiens): Phosphoglycerate kinase generates one molecule of ATP by catalyzing the reversible conversion of 1,3-bisphosphoglycerate to 3-phosphoglycerate. Two isozymes of PGK exist: PGK-1, ubiquitously expressed in all somatic cells, and PGK-2, expressed only in spermatozoa.
18. PGAM (protein family: PGAM2, PGAM1) up-regulates the quantity of 2-phosphonato-D-glycerate(3-) (small molecule) by chemical modification.
  Evidence (PMID 24786789; Homo sapiens): Phosphoglycerate mutase (PGAM) is a glycolytic enzyme that catalyzes the reversible conversion of 3-phosphoglycerate (3-PG) to 2-phosphoglycerate (2-PG; ref. 4). Human genome contains two PGAM genes, PGAM1 (also known as PGAM-B), which is expressed in brain and most other tissues, and PGAM2 (also known as PGAM-M), which is highly expressed in muscle.
19. PK (protein family: PKM, PKLR) up-regulates the quantity of pyruvate (small molecule) by chemical modification.
  Evidence (PMID 15996096; Homo sapiens): Pyruvate kinase (PK)1 is an important regulatory enzyme that is able to generate ATP under hypoxic conditions as well as regulate glucose consumption. Pyruvate kinase catalyzes the last step in glycolysis converting the substrate phosphoenolpyruvate (PEP) into pyruvate, while producing one molecule of ATP per reaction per cycle (Figure 1A).
20. TP53 (Cellular tumor antigen p53) [nuclear factor] represses the expression of SLC2A4 [receptor] by transcriptional regulation.
  Evidence (PMID 27692180; Homo sapiens): P53 regulates basal expression of AIF and SCO2 and facilitates oxidative phosphorylation. The expression of GLUT1, GLUT4, and HK2 is negatively regulated by p53, whereas TIGAR expression is induced by p53. The net result of p53-mediated regulation of these glycolytic enzymes is the suppression of glycolysis. In addition, p53 directly binds and inhibits G6PD activity and downregulates the pentose phosphate pathway.
21. TP53 [nuclear factor] represses the expression of SLC2A1 [receptor] by transcriptional regulation.
  Evidence (PMID 27692180; Homo sapiens): P53 regulates basal expression of AIF and SCO2 and facilitates oxidative phosphorylation. The expression of GLUT1, GLUT4, and HK2 is negatively regulated by p53, whereas TIGAR expression is induced by p53. The net result of p53-mediated regulation of these glycolytic enzymes is the suppression of glycolysis. In addition, p53 directly binds and inhibits G6PD activity and downregulates the pentose phosphate pathway.
22. HIF-1 complex (complex: ARNT, HIF1A) [nuclear factor] increases the expression of LDHA by transcriptional regulation.
  Evidence (PMID 27692180; Homo sapiens): HIF-1 promotes glycolysis by transcriptionally upregulating GLUT1, GLUT3, HK1, and HK2. HIF-1 also suppresses oxidative phosphorylation by the upregulation of gene expression of BNIP3, BNIP3L, LDHA, and PDK1. In addition, HIF-1 can inhibit apoptosis by suppressing the expression of BID.
23. HIF-1 complex (complex) [nuclear factor] increases the expression of SLC2A1 [receptor] by transcriptional regulation.
  Evidence (PMID 27692180; Homo sapiens): HIF-1 promotes glycolysis by transcriptionally upregulating GLUT1, GLUT3, HK1, and HK2. HIF-1 also suppresses oxidative phosphorylation by the upregulation of gene expression of BNIP3, BNIP3L, LDHA, and PDK1. In addition, HIF-1 can inhibit apoptosis by suppressing the expression of BID.
24. HIF-1 complex (complex) [nuclear factor] increases the expression of PFKFB3 by transcriptional regulation.
  Evidence (PMID 11744734; Mus musculus): PFKFB3, is highly induced by hypoxia and the hypoxia mimics cobalt and desferrioxamine. This induction could be replicated by the use of an inhibitor of the prolyl hydroxylase enzymes responsible for the von Hippel Lindau (VHL)-dependent destabilization and tagging of HIF-1α. The absolute dependence of the PFKFB3 gene on HIF-1 was confirmed by its overexpression in VHL-deficient cells and by the lack of hypoxic induction in mouse embryonic fibroblasts conditionally nullizygous for HIF-1α
25. HIF-1 complex (complex) [nuclear factor] increases the expression of Hexokinase (protein family) by transcriptional regulation.
  Evidence (PMID 27692180; Homo sapiens): HIF-1 promotes glycolysis by transcriptionally upregulating GLUT1, GLUT3, HK1, and HK2. HIF-1 also suppresses oxidative phosphorylation by the upregulation of gene expression of BNIP3, BNIP3L, LDHA, and PDK1. In addition, HIF-1 can inhibit apoptosis by suppressing the expression of BID.
26. HIF-1 complex (complex) [nuclear factor] increases the expression of SLC2A3 [receptor] by transcriptional regulation.
  Evidence (PMID 27692180; Homo sapiens): HIF-1 promotes glycolysis by transcriptionally upregulating GLUT1, GLUT3, HK1, and HK2. HIF-1 also suppresses oxidative phosphorylation by the upregulation of gene expression of BNIP3, BNIP3L, LDHA, and PDK1. In addition, HIF-1 can inhibit apoptosis by suppressing the expression of BID.
27. HIF-1 complex (complex) [nuclear factor] increases the expression of PDK1 by transcriptional regulation.
  Evidence (PMID 16517405; Homo sapiens): Activation of glycolytic genes by HIF-1 is considered critical for metabolic adaptation to hypoxia through increased conversion of glucose to pyruvate and subsequently to lactate. We found that HIF-1 also actively suppresses metabolism through the tricarboxylic acid cycle (TCA) by directly trans-activating the gene encoding pyruvate dehydrogenase kinase 1 (PDK1). PDK1 inactivates the TCA cycle enzyme, pyruvate dehydrogenase (PDH), which converts pyruvate to acetyl-CoA.
28. SLC2A1 (Solute carrier family 2, facilitated glucose transporter member 1) [receptor] up-regulates the quantity of α-D-glucose (small molecule) [extracellular] by relocalization.
  Evidence (PMID 23506862; Homo sapiens): GLUT1 plays a critical role in cerebral glucose uptake as the major GLUT isoform expressed in brain endothelial cells.
29. SLC2A3 (Solute carrier family 2, facilitated glucose transporter member 3) [receptor] up-regulates the quantity of α-D-glucose (small molecule) [extracellular] by relocalization.
  Evidence (PMID 23506862; Homo sapiens): The SLC2A3 gene encoding GLUT3 was first cloned from a human fetal skeletal muscle cell line (Kayano et al., 1988). It shares ~64% sequence identity with SLC2A1. GLUT3 has a higher apparent affinity (lower Km) and a higher maximum turnover number for glucose than the other Class 1 GLUT proteins, and its principal physiological substrate is clearly D-glucose
30. SLC2A4 (Solute carrier family 2, facilitated glucose transporter member 4) [receptor] up-regulates the quantity of α-D-glucose (small molecule) [extracellular] by relocalization.
  Evidence (PMID 17403369; Homo sapiens): Skeletal muscle both stores glucose as glycogen and oxidizes it to produce energy following the transport step. The principal glucose transporter protein that mediates this uptake is GLUT4, which plays a key role in regulating whole body glucose homeostasis
31. pyruvate (small molecule) up-regulates the quantity of oxaloacetate(2-) (small molecule) as its precursor.
  Evidence (PMID 24363178; Homo sapiens): As an alternative to decarboxylation by PDH, the second major fate of mitochondrial pyruvate is the irreversible, ATP-dependent carboxylation of pyruvate to oxaloacetate by pyruvate carboxylase (PC). Oxaloacetate is a critical intermediate in metabolism, linking carbohydrate, lipid, amino acid, and nucleotide metabolism (Fig. 2)
32. pyruvate (small molecule) up-regulates the activity of Citric_Acid_Cycle (phenotype) (indirect).
  Evidence (PMID 18613815; Homo sapiens): Pyruvate carboxylase (PC) is a biotin-containing enzyme that catalyses the HCO3−- and MgATP-dependent carboxylation of pyruvate to form oxaloacetate. This is a very important anaplerotic reaction, replenishing oxaloacetate withdrawn from the Krebs cycle for various pivotal biochemical pathways.
33. pyruvate (small molecule) up-regulates the quantity of (S)-lactate (small molecule) as its precursor.
  Evidence (PMID 24929216; Homo sapiens): Glucose and alanine produce pyruvate which is reduced to lactate by lactate dehydrogenase in the cytoplasm without oxygen consumption. Lactate removal takes place via its oxidation to pyruvate by lactate dehydrogenase.
34. pyruvate (small molecule) up-regulates the quantity of acetyl-CoA (small molecule) as its precursor.
  Evidence (PMID 29059435; Homo sapiens): The mitochondrial pyruvate dehydrogenase complex (PDC) irreversibly decarboxylates pyruvate to acetyl coenzyme A, thereby linking glycolysis to the tricarboxylic acid cycle and defining a critical step in cellular bioenergetics.
35. oxaloacetate(2-) (small molecule) up-regulates the quantity of phosphonatoenolpyruvate (small molecule) as its precursor.
  Evidence (PMID 24632615; Homo sapiens): Phosphoenolpyruvate carboxykinase (PEPCK, EC 4.1.1.32) is a key enzyme of gluconeogenesis. Two isoforms exist, a cytoplasmic form (PCK1, PEPCK-C) and a mitochondrial isoform (PCK2, PEPCK-M). PEPCK activity is present at significant levels in the liver, but also in the kidney and in brown and white adipose tissue. PEPCK, which converts oxaloacetate (OAA) to PEP, has an important role in glucose formation, but also for the generation of glycerol and serine.
  Evidence (PMID 30193097; Homo sapiens): PCK1 regulates an essential rate-limiting step by catalyzing the reversible conversion of oxaloacetate (OAA) into phosphoenolpyruvate (PEP).
36. citrate(3-) (small molecule) down-regulates the activity of PFK (protein family) by binding.
  Evidence (PMID 31751601; Homo sapiens): Once in the cytoplasm, citrate is able to inhibit phosphofructokinase 1 (PFK1) [4], the enzyme that is in charge of the "committed" step in glycolysis and converts fructose-6-phosphate to fructose-1, 6-bisphosphate (Fig. 1). In addition, citrate can inhibit PFK2, a bifunctional enzyme that regulates the rates of glycolysis and gluconeogenesis. Thus, a high level of citrate can lead to the reduction of glycolysis by directly inhibiting PFK1 and PFK2 and indirectly inhibiting PK.
37. 3-phosphonato-D-glyceroyl phosphate(4-) (small molecule) up-regulates the quantity of 3-phosphonato-D-glycerate(3-) (small molecule) as its precursor.
  Evidence (PMID 16051738; Homo sapiens): Phosphoglycerate kinase generates one molecule of ATP by catalyzing the reversible conversion of 1,3-bisphosphoglycerate to 3-phosphoglycerate. Two isozymes of PGK exist: PGK-1, ubiquitously expressed in all somatic cells, and PGK-2, expressed only in spermatozoa.
38. β-D-fructose 6-phosphate (small molecule) up-regulates the quantity of beta-D-fructofuranose 1,6-bisphosphate(4-) (small molecule) as its precursor.
  Evidence (PMID 16051738; Homo sapiens): Phosphofructokinase catalyzes the rate-limiting, ATP-mediated phosphorylation of F6P to FBP. PFK is a homo- or heterotetramer with a molecular mass of approximately 380 kDa, and the enzyme is allosterically regulated, among other metabolites, by 2,3-DPG.35.
39. β-D-fructose 6-phosphate (small molecule) up-regulates the quantity of beta-D-fructofuranose 2,6-bisphosphate (small molecule) as its precursor.
  Evidence (PMID 9404080; Homo sapiens): A full-length cDNA, which encodes a human placental fructose-6-phosphate,2-kinase/ fructose-2,6-bisphosphatase, was constructed and expressed in Escherichia coli. [...]The expressed enzyme was bifunctional with Vmax values of 142 and 0.2 milliunits/mg for the kinase and phosphatase activities, respectively.
40. glycerone phosphate(2-) (small molecule) up-regulates the quantity of D-glyceraldehyde 3-phosphate(2-) (small molecule) as its precursor.
  Evidence (PMID 16051738; Homo sapiens): Triosephosphate isomerase (TPI) is the glycolytic enzyme with the highest activity in vitro. TPI catalyzes the interconversion of glyceraldehyde-3-phosphate and DHAP (Figure 1). It consists of a dimer with 2 identical subunits of 248 amino acids (27 kDa).
41. alpha-D-glucose 6-phosphate(2-) (small molecule) up-regulates the quantity of α-D-glucose (small molecule) [extracellular] as its precursor.
  Evidence (PMID 12093795; Homo sapiens): Glucose-6-phosphatase (G6Pase), a key enzyme in glucose homeostasis, is anchored to the endoplasmic reticulum by nine transmembrane helices. The amino acids comprising the catalytic center of G6Pase include Lys(76), Arg(83), His(119), Arg(170), and His(176). During catalysis, a His residue in G6Pase becomes phosphorylated generating an enzyme-phosphate intermediate. Glucose-6-phosphatase (G6Pase,1 EC 3.1.3.9), a key enzyme in glucose homeostasis, catalyzes the hydrolysis of glucose 6-phosphate (G6P) to glucose and phosphate, the terminal steps in gluconeogenesis and glycogenolysis
42. alpha-D-glucose 6-phosphate(2-) (small molecule) up-regulates the quantity of β-D-fructose 6-phosphate (small molecule) as its precursor.
  Evidence (PMID 16051738; Homo sapiens): Glucose 6-phosphate isomerase (GPI) catalyzes the interconversion of G6P into fructose-6-phosphate (F6P) in the second step of the Embden-Meyerhof pathway (Figure 1). As a result of this reversible reaction, products of the hexose-monophosphate shunt can be recycled to G6P.
43. 3-phosphonato-D-glycerate(3-) (small molecule) up-regulates the quantity of 2-phosphonato-D-glycerate(3-) (small molecule) as its precursor.
  Evidence (PMID 24786789; Homo sapiens): Phosphoglycerate mutase (PGAM) is a glycolytic enzyme that catalyzes the reversible conversion of 3-phosphoglycerate (3-PG) to 2-phosphoglycerate (2-PG; ref. 4). Human genome contains two PGAM genes, PGAM1 (also known as PGAM-B), which is expressed in brain and most other tissues, and PGAM2 (also known as PGAM-M), which is highly expressed in muscle.
44. 2-phosphonato-D-glycerate(3-) (small molecule) up-regulates the quantity of phosphonatoenolpyruvate (small molecule) as its precursor.
  Evidence (PMID 29767008; Homo sapiens): Alpha-enolase (ENO1), also known as 2-phospho-D-glycerate hydrolase, is a metalloenzyme that catalyzes the conversion of 2-phosphoglyceric acid to phosphoenolpyruvic acid in the glycolytic pathway. Subsequent studies have shown that three types of enolase isoenzymes exist in mammals: α-enolase (ENO1) is present in almost all mature tissues; β-enolase (ENO3) exists primarily in muscle tissues; and γ-enolase (ENO2) occurs mainly in nervous and neuroendocrine tissues. All enolases are composed of two identical subunits.
45. phosphonatoenolpyruvate (small molecule) up-regulates the quantity of pyruvate (small molecule) as its precursor.
  Evidence (PMID 15996096; Homo sapiens): Pyruvate kinase (PK)1 is an important regulatory enzyme that is able to generate ATP under hypoxic conditions as well as regulate glucose consumption. Pyruvate kinase catalyzes the last step in glycolysis converting the substrate phosphoenolpyruvate (PEP) into pyruvate, while producing one molecule of ATP per reaction per cycle (Figure 1A).
46. D-glyceraldehyde 3-phosphate(2-) (small molecule) up-regulates the quantity of 3-phosphonato-D-glyceroyl phosphate(4-) (small molecule) as its precursor.
  Evidence (PMID 11724794; Homo sapiens): GAPDH is commonly known as a key enzyme in glycolysis (GAPDH catalyzes the NAD-mediated oxidative phosphorylation of glyceraldehyde 3-phosphate to 1,3-diphosphoglycerate), a number of intriguing intracellular roles have been reported including modulation of the cytoskeleton, kinase activity, and the promotion of vesicle fusion
47. LDHA (L-lactate dehydrogenase A chain) up-regulates the quantity of (S)-lactate (small molecule) by chemical modification.
  Evidence (PMID 24929216; Homo sapiens): Glucose and alanine produce pyruvate which is reduced to lactate by lactate dehydrogenase in the cytoplasm without oxygen consumption. Lactate removal takes place via its oxidation to pyruvate by lactate dehydrogenase.
48. PDK1 ([Pyruvate dehydrogenase (acetyl-transferring)] kinase isozyme 1, mitochondrial) down-regulates the activity of PDH (complex) by phosphorylation.
  Evidence (PMID 16517405; Homo sapiens, P493-6 cell): PDK1 is a direct HIF-1 target gene. We found that the gene encoding pyruvate dehydrogenase kinase 1 (PDK1) is a direct target of HIF-1. PDK1 phosphorylates the pyruvate dehydrogenase (PDH) E1α subunit and inactivates the PDH enzyme complex that converts pyruvate to acetyl-coenzyme A, thereby inhibiting pyruvate metabolism via the tricarboxylic acid (TCA) cycle
49. PFKFB3 (6-phosphofructo-2-kinase/fructose-2,6-bisphosphatase 3) up-regulates the quantity of beta-D-fructofuranose 2,6-bisphosphate (small molecule) by chemical modification.
  Evidence (PMID 9404080; Homo sapiens): A full-length cDNA, which encodes a human placental fructose-6-phosphate,2-kinase/ fructose-2,6-bisphosphatase, was constructed and expressed in Escherichia coli. [...]The expressed enzyme was bifunctional with Vmax values of 142 and 0.2 milliunits/mg for the kinase and phosphatase activities, respectively.
50. Hexokinase (protein family: HK1, GCK, HK2, HK3) up-regulates the quantity of alpha-D-glucose 6-phosphate(2-) (small molecule) by chemical modification.
  Evidence (PMID 16051738; Homo sapiens): Hexokinase catalyzes the phosphorylation of glucose to G6P, using ATP as a phosphoryl donor.
51. G6P (protein family: G6PC1, G6PC3, G6PC2) up-regulates the quantity of α-D-glucose (small molecule) [extracellular] by chemical modification.
  Evidence (PMID 12093795; Homo sapiens): Glucose-6-phosphatase (G6Pase), a key enzyme in glucose homeostasis, is anchored to the endoplasmic reticulum by nine transmembrane helices. The amino acids comprising the catalytic center of G6Pase include Lys(76), Arg(83), His(119), Arg(170), and His(176). During catalysis, a His residue in G6Pase becomes phosphorylated generating an enzyme-phosphate intermediate. Glucose-6-phosphatase (G6Pase,1 EC 3.1.3.9), a key enzyme in glucose homeostasis, catalyzes the hydrolysis of glucose 6-phosphate (G6P) to glucose and phosphate, the terminal steps in gluconeogenesis and glycogenolysis
52. acetyl-CoA (small molecule) up-regulates the activity of Fatty_Acid_Biosynthesis (phenotype) (indirect).
  Evidence (PMID 10893421; Homo sapiens): Acetyl-CoA carboxylase (ACC) catalyzes the first committed step of the fatty acid synthetic pathway. Although ACC has often been proposed to be a major rate-controlling enzyme of this pathway, no direct tests of this proposal in vivo
53. beta-D-fructofuranose 2,6-bisphosphate (small molecule) up-regulates the activity of PFK (protein family) by binding.
  Evidence (PMID 19454274; Homo sapiens): The PFKFB enzymes synthesize fructose-2,6-bisphosphate (F2,6BP) which allosterically activates 6-phosphofructo-1-kinase (PFK-1), a rate-limiting enzyme and essential control point in the glycolytic pathway. PFK-1 is inhibited by ATP when energy stores are abundant and F2,6BP can override this inhibition and enhance glucose uptake and glycolytic flux
54. beta-D-fructofuranose 1,6-bisphosphate(4-) (small molecule) up-regulates the quantity of glycerone phosphate(2-) (small molecule) as its precursor.
  Evidence (PMID 16051738; Homo sapiens): Aldolase catalyzes the reversible conversion of FBP to glyceraldehyde-3-phosphate and dihydroxyacetone phosphate (DHAP; Figure 1). Aldolase is a tetramer of identical subunits of 40 kDa each, and 3 distinct isoenzymes have been identified: aldolase A, B, and C.
55. beta-D-fructofuranose 1,6-bisphosphate(4-) (small molecule) up-regulates the quantity of D-glyceraldehyde 3-phosphate(2-) (small molecule) as its precursor.
  Evidence (PMID 16051738; Homo sapiens): Aldolase catalyzes the reversible conversion of FBP to glyceraldehyde-3-phosphate and dihydroxyacetone phosphate (DHAP; Figure 1). Aldolase is a tetramer of identical subunits of 40 kDa each, and 3 distinct isoenzymes have been identified: aldolase A, B, and C.
56. beta-D-fructofuranose 1,6-bisphosphate(4-) (small molecule) up-regulates the quantity of β-D-fructose 6-phosphate (small molecule) as its precursor.
  Evidence (PMID 30616754; Homo sapiens): FBPase converts fructose-1,6-bisphosphate (F-1,6-BP) to fructose-6-phosphate (F-6-P) and inorganic phosphate in the second rate-limiting reaction of gluconeogenesis. FBP1 is ubiquitously present in tissues and is the key gluconeogenic enzyme in the liver and kidney, while FBP2 is restricted to the muscle
57. PDH (complex: PDHX, PDHA1, DLD, DLAT, PDHB, PDHA2) up-regulates the quantity of acetyl-CoA (small molecule) by chemical modification.
  Evidence (PMID 29059435; Homo sapiens): The mitochondrial pyruvate dehydrogenase complex (PDC) irreversibly decarboxylates pyruvate to acetyl coenzyme A, thereby linking glycolysis to the tricarboxylic acid cycle and defining a critical step in cellular bioenergetics.
58. PFK (protein family: PFKM, PFKL, PFKP) up-regulates the quantity of beta-D-fructofuranose 1,6-bisphosphate(4-) (small molecule) by chemical modification.
  Evidence (PMID 16051738; Homo sapiens): Phosphofructokinase catalyzes the rate-limiting, ATP-mediated phosphorylation of F6P to FBP. PFK is a homo- or heterotetramer with a molecular mass of approximately 380 kDa, and the enzyme is allosterically regulated, among other metabolites, by 2,3-DPG.35.

Genes: AKT1, AKT2, AKT3, ALDOA, ALDOB, ALDOC, ARNT, CRTC2, DLAT, DLD, ENO1, ENO2, ENO3, FBP1, G6PC1, G6PC2, G6PC3, GAPDH, GAPDHS, GCK, GPI, HIF1A, HK1, HK2, HK3, LDHA, PC, PCK1, PCK2, PDHA1, PDHA2, PDHB, PDHX, PDK1, PFKFB3, PFKL, PFKM, PFKP, PGAM1, PGAM2, PGK1, PGK2, PKLR, PKM, PRKAA1, PRKAA2, PRKAB1, PRKAB2, PRKAG1, PRKAG2, PRKAG3, SLC25A1, SLC2A1, SLC2A3, SLC2A4, TP53, TPI1